CycD (Cyclin D homologs)
Signalling relations curated in SPIKE. Organism: Homo sapiens.

- Family with members: CCND1, CCND2, CCND3